Reaction: 1,2-Diacyl-sn-glycerol(18:1(9Z)/20:5(5Z,8Z,11Z,14Z,17Z)) + Phosphatidylcholine(16:1(9Z)/22:6(4Z,7Z,10Z,13Z,16Z,19Z)) = 1-16:1(9Z)-2-lysophosphatidylcholine + Triacylglycerol (18:1(9Z)/20:5(5Z,8Z,11Z,14Z,17Z)/22:6(4Z,7Z,10Z,13Z,16Z,19Z))
Not balanced or not checked.
Compounds:
- 1,2-Diacyl-sn-glycerol(18:1(9Z)/20:5(5Z,8Z,11Z,14Z,17Z)) (MNXM1091549; biggM:12dgr1819Z205n3)
- Phosphatidylcholine(16:1(9Z)/22:6(4Z,7Z,10Z,13Z,16Z,19Z)) (MNXM1093746; biggM:pc1619Z226n3)
- 1-16:1(9Z)-2-lysophosphatidylcholine (MNXM1091650; biggM:1agpc161)
- Triacylglycerol (18:1(9Z)/20:5(5Z,8Z,11Z,14Z,17Z)/22:6(4Z,7Z,10Z,13Z,16Z,19Z)) (MNXM1094219; biggM:tag1819Z205n3226n3)

The same reaction in each source database:
- BiGG: 1-16:1(9Z)-2-lysophosphatidylcholine + Triacylglycerol (18:1(9Z)/20:5(5Z,8Z,11Z,14Z,17Z)/22:6(4Z,7Z,10Z,13Z,16Z,19Z)) = 1,2-Diacyl-sn-glycerol(18:1(9Z)/20:5(5Z,8Z,11Z,14Z,17Z)) + Phosphatidylcholine(16:1(9Z)/22:6(4Z,7Z,10Z,13Z,16Z,19Z))

Names: Phospholipid: diacylglycerol acyltransferase (18:1(9Z)/20:5(5Z,8Z,11Z,14Z,17Z)/22:6(4Z,7Z,10Z,13Z,16Z,19Z))

Source identifiers: BiGG PLDAGAT_OLE_EPA_DHA_PC_3_c
MetaNetX MNXR161774
